Category: Medulla oblongata
Organism: Homo sapiens
Source: UniProt tissue, tissue

Members (22):
ACVR1C, ATP10B, AZIN2, BACE1, BACE2, C1D, CHST8, DDRGK1, DHCR24, HPSE2, MFRP, NMUR2, OR51E2, PRLH, PUM1, PUM2, QRFPR, SLC22A3, SLC29A4, SULT4A1, TDP1, TREM2